Calm1, calmodulin 1 (Rattus norvegicus)
=======================================

Lipid-related gene in the LIPID MAPS Proteome Database (LMP012394). Gene ID 24242. UniProt P62161.

Synonyms: CaMI;
Alternate names: calmodulin; caM; Calmodulin 1 (phosphorylase kinase, delta);
Map Location: 6q31-q32
Summary: may mediate calcium-dependent modulation of KCNQ channels; exists in two alternative splice forms [RGD, Feb 2006]
Function: Calmodulin mediates the control of a large number of enzymes, ion channels, aquaporins and other proteins by Ca(2+). Among the enzymes to be stimulated by the calmodulin-Ca(2+) complex are a number of protein kinases and phosphatases. Together with CCP110 and centrin, is involved in a genetic pathway that regulates the centrosome cycle and progression through cytokinesis (By similarity)
Ptm: Phosphorylation results in a decreased activity
Ptm: Ubiquitination results in a strongly decreased activity
Similarity: Belongs to the calmodulin family
Similarity: Contains 4 EF-hand domains. {ECO:0000255 PROSITE- ProRule:PRU00448}.
Subcellular Location: Cytoplasm, cytoskeleton, spindle. Cytoplasm, cytoskeleton, spindle pole. Note=Distributed throughout the cell during interphase, but during mitosis becomes dramatically localized to the spindle poles and the spindle microtubules
Subunit: Interacts with CEP97, CCP110, MYO1C, TTN/titin and SRY. Interacts with MYO10 and MYO5A. Interacts with USP6; the interaction is calcium dependent (By similarity). Interacts with CDK5RAP2. Interacts with SCN5A. Interacts with RYR1 and RYR2 (By similarity). Interacts with FCHO1. Interacts with MIP in a 1:2 stoichiometry; the interaction with the cytoplasmic domains from two MIP subunits promotes MIP water channel closure (By similarity). Interacts with RRAD. Interacts with ORAI1; this may play a role in the regulation of ORAI1-mediated calcium transport. {ECO:0000250, ECO:0000269 PubMed:18056528, ECO:0000269 PubMed:23109337}.
KEGG pathways: Adrenergic signaling in cardiomyocytes; Alcoholism; Alzheimer's disease; Amphetamine addiction; Calcium signaling pathway; Circadian entrainment; Dopaminergic synapse; Estrogen signaling pathway; Gastric acid secretion; Glioma; GnRH signaling pathway; Inflammatory mediator regulation of TRP channels; Insulin signaling pathway; Long-term potentiation; Melanogenesis; Neurotrophin signaling pathway; Olfactory transduction; Oocyte meiosis; Oxytocin signaling pathway; Pertussis; Phosphatidylinositol signaling system; Phototransduction; Rap1 signaling pathway; Ras signaling pathway; Salivary secretion; Tuberculosis; Vascular smooth muscle contraction; cAMP signaling pathway; cGMP-PKG signaling pathway
Reactome pathways: Activation of Ca-permeable Kainate Receptor; Activation of CaMK IV; Activation of Kainate Receptors upon glutamate binding; Activation of NMDA receptor upon glutamate binding and postsynaptic events; Adaptive Immune System; Antigen activates B Cell Receptor (BCR) leading to generation of second messengers; CREB phosphorylation through the activation of CaMKII; CREB phosphorylation through the activation of CaMKK; CREB phosphorylation through the activation of Ras; Ca-dependent events; Ca2+ pathway; CaM pathway; CaMK IV-mediated phosphorylation of CREB; Calmodulin induced events; Cam-PDE 1 activation; DAG and IP3 signaling; DAP12 interactions; DAP12 signaling; DARPP-32 events; Disease; Diseases associated with visual transduction; Downstream signal transduction; Downstream signaling of activated FGFR; EGFR interacts with phospholipase C-gamma; FCERI mediated Ca+2 mobilization; Fc epsilon receptor (FCERI) signaling; G-protein mediated events; Glucose metabolism; Glycogen breakdown (glycogenolysis); Glycogen storage diseases; Hemostasis; Immune System; Inactivation, recovery and regulation of the phototransduction cascade; Innate Immune System; Inositol phosphate metabolism; Ionotropic activity of Kainate Receptors; Membrane Trafficking; Metabolism; Metabolism of carbohydrates; Metabolism of nitric oxide; Mitochondrial biogenesis; Muscle contraction; Myoclonic epilepsy of Lafora; NGF signalling via TRKA from the plasma membrane; Neuronal System; Neurotransmitter Receptor Binding And Downstream Transmission In The Postsynaptic Cell; Opioid Signalling; Organelle biogenesis and maintenance; PLC beta mediated events; PLC-gamma1 signalling; PLCG1 events in ERBB2 signaling; Phospholipase C-mediated cascade; Platelet activation, signaling and aggregation; Platelet degranulation; Post NMDA receptor activation events; Ras activation uopn Ca2+ infux through NMDA receptor; Response to elevated platelet cytosolic Ca2+; Signal Transduction; Signaling by EGFR; Signaling by EGFR in Cancer; Signaling by ERBB2; Signaling by FGFR; Signaling by FGFR in disease; Signaling by GPCR; Signaling by PDGF; Signaling by VEGF; Signaling by Wnt; Signaling by the B Cell Receptor (BCR); Signalling by NGF; Smooth Muscle Contraction; Synthesis of IP3 and IP4 in the cytosol; Tetrahydrobiopterin (BH4) synthesis, recycling, salvage and regulation; The phototransduction cascade; Transcriptional activation of mitochondrial biogenesis; Translocation of GLUT4 to the plasma membrane; Transmission across Chemical Synapses; VEGFA-VEGFR2 Pathway; VEGFR2 mediated cell proliferation; VEGFR2 mediated vascular permeability; Visual phototransduction; beta-catenin independent WNT signaling; eNOS activation; eNOS activation and regulation
GO function: adenylate cyclase binding (IDA); calcium channel regulator activity (NAS); calcium ion binding (IDA); calcium-dependent protein binding (IPI); enzyme regulator activity (IMP); ion channel binding (IDA); nitric-oxide synthase binding (IDA); nitric-oxide synthase regulator activity (IDA); phosphatidylinositol 3-kinase binding (IPI); protein N-terminus binding (IMP); protein domain specific binding (IPI); protein phosphatase activator activity (IEA); type 3 metabotropic glutamate receptor binding (IPI)
GO process: activation of adenylate cyclase activity (IDA); calcium-mediated signaling (IMP); detection of calcium ion (IEA); positive regulation of cyclic-nucleotide phosphodiesterase activity (IEA); positive regulation of nitric-oxide synthase activity (IDA); positive regulation of phosphoprotein phosphatase activity (IEA); positive regulation of protein dephosphorylation (IEA); positive regulation of ryanodine-sensitive calcium-release channel activity (IEA); regulation of cardiac muscle contraction (IEA); regulation of cytokinesis (IEA); regulation of heart rate (IEA); regulation of high voltage-gated calcium channel activity (IMP); regulation of release of sequestered calcium ion into cytosol by sarcoplasmic reticulum (IEA); regulation of ryanodine-sensitive calcium-release channel activity (IDA); regulation of store-operated calcium channel activity (IC); response to amphetamine (IEP); response to corticosterone (IEP); substantia nigra development (IEA)
GO component: calcium channel complex (IEA); centrosome (IEA); cytoplasm (IDA); cytosol (TAS); extracellular vesicular exosome (IEA); growth cone (IDA); neuron projection (IDA); nucleoplasm (TAS); nucleus (IDA); plasma membrane (IDA); sarcomere (IEA); spindle microtubule (IEA); spindle pole (IEA)
Domains: EF-Hand 1, calcium-binding site; EF-hand domain; EF-hand domain pair